Pathway figure: Ras cycle control of cell proliferation, differentiation or death
Paper: Activating K-Ras mutations outwith ‘hotspot' codons in sporadic colorectal tumours – implications for personalised cancer medicine. G Smith, et al. Br J Cancer. 2010 Feb 16;102(4):693-703. PMC2837563, F1

Caption: The Ras cycle. Ras proteins are key components of signal transduction pathways leading from cell-surface receptors to the control of cell proliferation, differentiation or death. Active Ras, where tumour-specific mutations lock Ras in the GTP-bound conformation, stimulates the RAS–RAF–MEK–ERK–MAP kinase signalling pathway.
